EC 2.3.1.140: rosmarinate synthase (BRENDA)
Reaction: caffeoyl-CoA + (R)-3-(3,4-dihydroxyphenyl)lactate = CoA + rosmarinate
Class: Transferases > Acyltransferases > Transferring groups other than aminoacyl groups
Synonyms: 4-coumaroyl-CoA:4-hydroxyphenyllactic acid 4-coumaroyl transferase, 4-coumaroyl-CoA:hydroxyphenyllactic acid hydroxycinnamoyltransferase, AAT1, AT1, caffeoyl-coenzyme A:3,4-dihydroxyphenyllactic acid caffeoyltransferase, hydroxycinnamoyl-CoA:hydroxyphenyllactate hydroxycinnamoyltransferase, RAS, rosmarinic acid synthase
BRENDA pathways: phenylpropanoid biosynthesis
KEGG pathways: Biosynthesis of secondary metabolites; Flavonoid biosynthesis; Phenylpropanoid biosynthesis; Stilbenoid, diarylheptanoid and gingerol biosynthesis; Tyrosine metabolism
MetaCyc pathways: avenanthramide biosynthesis; chlorogenic acid biosynthesis I; chlorogenic acid biosynthesis II; phaselate biosynthesis; phenylpropanoid biosynthesis; rosmarinic acid biosynthesis I; rosmarinic acid biosynthesis II

Protein in Coleus scutellarioides: enzyme is induced by 4% sucrose content of the medium [Petersen 1993, Petersen 1988, Petersen 1991]; studied in [Berger 2006, Zhuang 2016]; gene cbras [Sander 2011]; RAS (A0PDV5) [Jiang 2016]
Natural substrates and products in Coleus scutellarioides: probably 4-coumaroyl-CoA and 4-hydroxyphenyllactate are the substrates used in vivo [Petersen 1988]; caffeoyl-CoA + 3-(3,4-dihydroxyphenyl)lactate -> CoA + rosmarinate (via intermediate 4-coumaroyl-4'-hydroxyphenyllactic acid) [Sander 2011]
Substrates and products in Coleus scutellarioides: caffeoyl-CoA + 3-(3,4-dihydroxyphenyl)lactate -> CoA + rosmarinate (only R(+)-stereoisomer of 3-(3,4-dihydroxyphenyl)lactate is accepted) [Petersen 1993, Petersen 1988]; caffeoyl-CoA + 3-(4-hydroxyphenyl)lactate -> CoA + 2-O-caffeoyl-3-(4-hydroxyphenyl)lactate [Petersen 1993, Petersen 1988, Petersen 1991, Berger 2006, Sander 2011, Zhuang 2016]; 4-coumaroyl-CoA + 3-(3,4-dihydroxyphenyl)lactate -> CoA + 2-O-(4-coumaroyl)-3-(3,4-dihydroxyphenyl)lactate [Petersen 1991, Sander 2011, Zhuang 2016]; 4-coumaroyl-CoA + 3-(4-hydroxyphenyl)lactate -> CoA + 2-O-(4-coumaroyl)-3-(4-hydroxyphenyl)lactate [Petersen 1991, Sander 2011, Zhuang 2016]; caffeoyl-CoA + 3-(3,4-dihydroxyphenyl)lactate <=> CoA + rosmarinate (only R(+)-stereoisomer of 3-(3,4-dihydroxyphenyl)lactate is accepted) [Petersen 1991]; caffeoyl-CoA + 3-(3-methoxy-4-hydroxyphenyl)lactate -> CoA + 2-O-caffeoyl-3-(3-methoxy-4-hydroxyphenyl)lactate [Petersen 1991]; cinnamoyl-CoA + 3-(3,4-dihydroxyphenyl)lactate -> CoA + 2-O-cinnamoyl-3-(3,4-dihydroxyphenyl)lactate [Petersen 1991, Sander 2011]; 4-coumaroyl-CoA + 3-(3,4-dihydroxyphenyl)lactate -> CoA + 2-O-(4-coumaroyl)-3-(3,4-dihydroxyphenyl)lactate (81% of the activity with caffeoyl-CoA + 4-hydroxyphenyllactate) [Berger 2006]; 4-coumaroyl-CoA + 3-(4-hydroxyphenyl)lactate -> CoA + 2-O-(4-coumaroyl)-3-(4-hydroxyphenyl)lactate (79% of the activity with caffeoyl-CoA + 4-hydroxyphenyllactate) [Berger 2006]; caffeoyl-CoA + 3-(3,4-dihydroxyphenyl)lactate -> CoA + rosmarinate (26% of the activity with caffeoyl-CoA + 4-hydroxyphenyllactate) [Berger 2006]; no acceptor: shikimate, quinate [Berger 2006]; 4-coumaroyl-CoA + D-phenyllactate -> CoA + (R)-2-O-(4-coumaroyl)-3-phenyllactate [Sander 2011]; 4-coumaroyl-CoA + D-tyrosine -> CoA + N-(4-coumaroyl)-D-tyrosine [Sander 2011]; caffeoyl-CoA + 3-(3,4-dihydroxyphenyl)lactate -> CoA + rosmarinate [Sander 2011, Zhuang 2016, Jiang 2016]; caffeoyl-CoA + D-phenyllactate -> CoA + (R)-2-O-caffeoyl-3-phenyllactate [Sander 2011]; caffeoyl-CoA + D-tyrosine -> CoA + N-caffeoyl-D-tyrosine [Sander 2011]; cinnamoyl-CoA + 3-(4-hydroxyphenyl)lactate -> CoA + 2-O-cinnamoyl-3-(4-hydroxyphenyl)lactate [Sander 2011]; cinnamoyl-CoA + D-phenyllactate -> CoA + (R)-2-O-cinnamoyl-3-phenyllactate [Sander 2011]; feruloyl-CoA + 3-(3,4-dihydroxyphenyl)lactate -> CoA + 2-O-feruloyl-3-(3,4-dihydroxyphenyl)lactate [Sander 2011, Zhuang 2016]; feruloyl-CoA + 3-(4-hydroxyphenyl)lactate -> CoA + 2-O-feruloyl-3-(4-hydroxyphenyl)lactate [Sander 2011, Zhuang 2016]
Substrates and products in Coleus scutellarioides: CbRAS accepts several CoA-activated phenylpropenoic acids as donor substrates and D-(hydroxy)phenyllactates as acceptors resulting in ester formation while shikimate and quinate are not accepted. Amino acids, such as D-phenylalanine, D-tyrosine, and D-DOPA, also yielded products, showing that RAS can putatively catalyze amide formation [Sander 2011]; sinapoyl-CoA + 3-(4-hydroxyphenyl)lactate -> CoA + 2-O-sinapoyl-3-(4-hydroxyphenyl)lactate [Sander 2011]; 3,4-dihydroxyphenylpropanoyl-CoA + 3-(3,4-dihydroxyphenyl)lactate -> CoA + 2-O-(3,4-dihydroxyphenylpropanoyl)-3-(3,4-dihydroxyphenyl)lactate [Zhuang 2016]; 3,4-dihydroxyphenylpropanoyl-CoA + 3-(4-hydroxyphenyl)lactate -> CoA + 2-O-(3,4-dihydroxyphenylpropanoyl)-3-(4-hydroxyphenyl)lactate [Zhuang 2016]; 3,4-dihydroxyphenylpropanoyl-CoA + 3-phenyllactate -> CoA + 2-O-(3,4-dihydroxyphenylpropanoyl)-3-phenyllactate [Zhuang 2016]; 4-coumaroyl-CoA + mandelate -> CoA + 2-O-(4-coumaroyl)-3-phenyllactate [Zhuang 2016]; 4-coumaroyl-CoA + phenyllactate -> CoA + 2-O-(4-coumaroyl)-3-phenyllactate [Zhuang 2016]; 4-coumaroyl-CoA + tyrosol -> CoA + 2-O-(4-coumaroyl)tyrosol [Zhuang 2016]; 4-hydroxyphenylpropanoyl-CoA + 3-(3,4-dihydroxyphenyl)lactate -> CoA + 2-O-(4-hydroxyphenylpropanoyl)-3-(3,4-dihydroxyphenyl)lactate [Zhuang 2016]; 4-hydroxyphenylpropanoyl-CoA + 3-(4-hydroxyphenyl)lactate -> CoA + 2-O-(4-hydroxyphenylpropanoyl)-3-(4-hydroxyphenyl)lactate [Zhuang 2016]; 4-hydroxyphenylpropanoyl-CoA + 3-phenyllactate -> CoA + 2-O-(4-hydroxyphenylpropanoyl)-3-phenyllactate [Zhuang 2016]; 4-hydroxyphenylpropanoyl-CoA + mandelate -> CoA + 2-O-(4-hydroxyphenylpropanoyl)mandelate [Zhuang 2016]; 4-hydroxyphenylpropanoyl-CoA + tyrosol -> CoA + 2-O-(4-hydroxyphenylpropanoyl)tyrosol [Zhuang 2016]; caffeoyl-CoA + mandelate -> CoA + 2-O-caffeoylmandelate [Zhuang 2016]; caffeoyl-CoA + phenyllactate -> CoA + 2-O-caffeoyl-3-phenyllactate [Zhuang 2016, Jiang 2016]; caffeoyl-CoA + tyrosol -> CoA + 2-O-caffeoyltyrosol [Zhuang 2016]; feruloyl-CoA + 3-phenyllactate -> CoA + 2-O-feruloyl-3-(4-hydroxyphenyl)lactate [Zhuang 2016]
Activators (+) in Coleus scutellarioides: ascorbate (at 0.5 mM, 50% activation) [Petersen 1988]
Inhibitors (-) in Coleus scutellarioides: 3,4-Dihydroxyphenylpyruvate [Petersen 1991]; 4-hydroxymercuribenzoate (complete inhibition at concentrations higher than 0.5 mM) [Petersen 1991]; 4-hydroxyphenylpyruvate [Petersen 1991]; CoA (non-competitive inhibitor) [Petersen 1991]; cinnamic acids are not inhibitory [Petersen 1991]; rosmarinic acid (strong inhibitor, at concentration higher than 0.2 mM, non-competitive) [Petersen 1991]; S(-)-3,4-dihydroxyphenyllactate [Petersen 1991]
Ki in Coleus scutellarioides: 1.7 mM for CoA (non-competitive inhibitor) [Petersen 1991]
KM in Coleus scutellarioides: 0.015 mM for rosmarinic acid (reverse reaction) [Petersen 1991]; 0.02 mM for 4-coumaroyl-CoA [Petersen 1991]; 0.033 mM for caffeoyl-CoA [Petersen 1991]; 0.17 mM for 4-hydroxyphenyllactate [Petersen 1991]; 0.31 mM for CoA (reverse reaction) [Petersen 1991]; 0.37 mM for 3,4-Dihydroxyphenyllactate [Petersen 1991]; 0.0013 mM for 4-coumaroyl-CoA (pH 7.0, 30°C, with 3-(3,4-dihydroxyphenyl)lactate, native RAS) [Sander 2011]; 0.0018 mM for 4-coumaroyl-CoA (pH 7.0, 30°C, with 3-(3,4-dihydroxyphenyl)lactate, recombinant RAS) [Sander 2011]; 0.0021 mM for caffeoyl-CoA (pH 7.0, 30°C, with 3-(4-hydroxyphenyl)lactate, recombinant RAS) [Sander 2011]; 0.0034 mM for caffeoyl-CoA (pH 7.0, 30°C, with 3-(4-hydroxyphenyl)lactate, native RAS) [Sander 2011]; 0.0035 mM for caffeoyl-CoA (pH 7.0, 30°C, with D-phenyllactate, recombinant RAS) [Sander 2011]; 0.0039 mM for caffeoyl-CoA (pH 7.0, 30°C, with 3-(3,4-dihydroxyphenyl)lactate, recombinant RAS) [Sander 2011]; 0.004 mM for caffeoyl-CoA (pH 7.0, 30°C, with 3-(3,4-dihydroxyphenyl)lactate, native RAS) [Sander 2011]; 0.0047 mM for 4-coumaroyl-CoA (pH 7.0, 30°C, with 3-(4-hydroxyphenyl)lactate, native RAS) [Sander 2011]; 0.0092 mM for 4-coumaroyl-CoA (pH 7.0, 30°C, with 3-(4-hydroxyphenyl)lactate, recombinant RAS) [Sander 2011]; 0.0107 mM for 4-coumaroyl-CoA (pH 7.0, 30°C, with D-phenyllactate, recombinant RAS) [Sander 2011]; 0.0158 mM for cinnamoyl-CoA (pH 7.0, 30°C, with 3-(3,4-dihydroxyphenyl)lactate, recombinant RAS) [Sander 2011]; 0.0191 mM for feruloyl-CoA (pH 7.0, 30°C, with 3-(3,4-dihydroxyphenyl)lactate, recombinant RAS) [Sander 2011]; 0.025 mM for 3-(4-hydroxyphenyl)lactate (pH 7.0, 30°C, with 4-coumaroyl-CoA, recombinant RAS) [Sander 2011]; 0.0255 mM for cinnamoyl-CoA (pH 7.0, 30°C, with 3-(4-hydroxyphenyl)lactate, recombinant RAS) [Sander 2011]; 0.035 mM for 3-(3,4-Dihydroxyphenyl)lactate (pH 7.0, 30°C, with 4-coumaroyl-CoA, recombinant RAS) [Sander 2011]; 0.0364 mM for feruloyl-CoA (pH 7.0, 30°C, with 3-(4-hydroxyphenyl)lactate, recombinant RAS) [Sander 2011]; 0.0529 mM for cinnamoyl-CoA (pH 7.0, 30°C, with D-phenyllactate, recombinant RAS) [Sander 2011]; 0.0817 mM for 4-coumaroyl-CoA (pH 7.0, 30°C, with D-tyrosine, recombinant RAS) [Sander 2011]; 0.0945 mM for caffeoyl-CoA (pH 7.0, 30°C, with D-tyrosine, recombinant RAS) [Sander 2011]; 0.163 mM for 3-(4-hydroxyphenyl)lactate (pH 7.0, 30°C, with caffeoyl-CoA, recombinant RAS) [Sander 2011]; 0.193 mM for 3-(3,4-Dihydroxyphenyl)lactate (pH 7.0, 30°C, with caffeoyl-CoA, recombinant RAS) [Sander 2011]
KM in Coleus scutellarioides: 0.34 mM for 3-(3,4-Dihydroxyphenyl)lactate (pH 7.0, 30°C, with cinnamoyl-CoA, recombinant RAS) [Sander 2011]; 0.49 mM for D-phenyllactate (pH 7.0, 30°C, with 4-coumaroyl-CoA, recombinant RAS) [Sander 2011]; 0.55 mM for 3-(4-hydroxyphenyl)lactate (pH 7.0, 30°C, with cinnamoyl-CoA, recombinant RAS) [Sander 2011]; 1.3 mM for 3-(3,4-Dihydroxyphenyl)lactate (pH 7.0, 30°C, with feroyl-CoA, recombinant RAS) [Sander 2011]; 1.346 mM for D-phenyllactate (pH 7.0, 30°C, with cinnamoyl-CoA, recombinant RAS) [Sander 2011]; 1.425 mM for 3-(4-hydroxyphenyl)lactate (pH 7.0, 30°C, with feroyl-CoA, recombinant RAS) [Sander 2011]; 17.82 mM for D-phenyllactate (pH 7.0, 30°C, with caffeoyl-CoA, recombinant RAS) [Sander 2011]
Specific activity in Coleus scutellarioides: 0.044 µmol/min/mg (pH 7.0, 30°C) [Berger 2006]
Function in Coleus scutellarioides: evolution (RAS belongs to the large plant acyl-CoA-dependent BAHD acyltransferase superfamily characterized by mostly conserved sequence motifs, the HxxxD(G) motif containing the catalytically active histidine residue and the DFGWG motif close to the C terminus, phylogenetic analysis, overview) [Sander 2011]
Localisation in Coleus scutellarioides: soluble [Petersen 1988, Petersen 1991]
Subunits in Coleus scutellarioides: x * 47932, calculated [Berger 2006]
Molecular weight in Coleus scutellarioides: 47932 Da (x * 47932, calculated) [Berger 2006]
pH optimum in Coleus scutellarioides: 7-7.5 [Petersen 1991]; 7 (assay at) [Sander 2011]
pH range in Coleus scutellarioides: 6.5-8.5 (half-maximal activity at pH 6.5 and pH 8.5) [Petersen 1991]
Temperature optimum in Coleus scutellarioides: 30 °C (caffeoyl-CoA as substrate) [Petersen 1991]; 40 °C (4-coumaroyl-CoA as substrate) [Petersen 1991]; 30 °C (assay at) [Sander 2011]
pH stability in Coleus scutellarioides: 5.5-10 [Petersen 1991]
Thermal stability in Coleus scutellarioides: 30 °C (5 h, no loss of activity) [Petersen 1988, Petersen 1991]
Storage in Coleus scutellarioides: -18°C, several weeks in desalted state [Petersen 1988, Petersen 1991]
Oxidation stability in Coleus scutellarioides: O2-sensitive, 10 mM DTT enhances enzyme activity 600%, 0.5 mM ascorbate enhances activity 200% [Petersen 1988, Petersen 1991]
Cloning in Coleus scutellarioides: gene cbras, DNA and amino acid sequence determination and analysis, phylogenetic analysis, expression of His-tagged RAS in Escherichia coli strain BL21(DE3)pLysS [Sander 2011]
Purification in Coleus scutellarioides: recombinant His-tagged RAS from Escherichia coli strain BL21(DE3)pLysS by nickel affinity chromatography, dialysis, and cleavage of the tag by thrombin followed by His affinity chromatography to eliminate the tag [Sander 2011]
Application in Coleus scutellarioides: synthesis (production of rosmarinic acid analogues in Escherichia coli by expression of 4-coumarate: CoA ligase from Arabidopsis thaliana and rosmarinic acid synthase from Coleus blumei. Incubation of the recombinant strain with exogenously supplied phenyllactic acid and analogues, and coumaric acid and analogues as donor substrates leads to production of 18 compounds, including unnatural analogues) [Zhuang 2016]; synthesis (expression of rosmarinic acid synthase from Coleus blumei, 4-coumarate: CoA ligase from Arabidopsis thaliana, 4-hydroxyphenyllactate 3-hydroxylase from Escherichia coli and D-lactate dehydrogenase from Lactobacillus pentosus in an L-tyrosine over-producing Escherichia coli strain leads to a yield of rosmarinic acid of 130 mg/l. In addition, intermediate caffeoyl-phenyllactate is produced at about 55 mg/l) [Jiang 2016]
Names used in Coleus scutellarioides: RAS [Petersen 1991, Sander 2011]; hydroxycinnamoyl-CoA:hydroxyphenyllactate hydroxycinnamoyltransferase [Sander 2011]; rosmarinic acid synthase [Sander 2011]

Protein in Melissa officinalis: RAS gene [Weitzel 2011]
Natural substrates and products in Melissa officinalis: 4-coumaroyl-CoA + 3-(3,4-dihydroxyphenyl)lactate -> CoA + 2-O-(4-coumaroyl)-3-(3,4-dihydroxyphenyl)lactate [Weitzel 2011]; 4-coumaroyl-CoA + 3-(4-hydroxyphenyl)lactate -> CoA + 2-O-(4-coumaroyl)-3-(4-hydroxyphenyl)lactate (product: the precursor for rosmarinic acid synthesis via further hydroxylations, overview) [Weitzel 2011]; caffeoyl-CoA + 3-(4-hydroxyphenyl)lactate -> CoA + 2-O-caffeoyl-3-(4-hydroxyphenyl)lactate [Weitzel 2011]
Substrates and products in Melissa officinalis: 4-coumaroyl-CoA + 3-(4-hydroxyphenyl)lactate -> CoA + 2-O-(4-coumaroyl)-3-(4-hydroxyphenyl)lactate [Weitzel 2011]
Inhibitors (-) in Melissa officinalis: 4-coumaroyl-CoA (severe substrate inhibition of 4-coumaroyl-CoA with 3-(4-hydroxyphenyl)lactate as acceptor and less with 3-(3,4-dihydroxyphenyl)lactate) [Weitzel 2011]
KM in Melissa officinalis: kinetics, overview [Weitzel 2011]; 0.0023 mM for caffeoyl-CoA (with 3-(4-hydroxyphenyl)lactate, pH 7.0, 30°C, crude recombinant His-tagged enzyme) [Weitzel 2011]; 0.0032 mM for 4-coumaroyl-CoA (with 3-(3,4-dihydroxyphenyl)lactate, pH 7.0, 30°C, crude recombinant His-tagged enzyme) [Weitzel 2011]; 0.0033 mM for caffeoyl-CoA (with 3-(3,4-dihydroxyphenyl)lactate, pH 7.0, 30°C, crude recombinant His-tagged enzyme) [Weitzel 2011]; 0.0048 mM for 4-coumaroyl-CoA (with 3-(4-hydroxyphenyl)lactate, pH 7.0, 30°C, native crude enzyme) [Weitzel 2011]; 0.0052 mM for caffeoyl-CoA (with 3-(3,4-dihydroxyphenyl)lactate, pH 7.0, 30°C, native crude enzyme) [Weitzel 2011]; 0.0058 mM for caffeoyl-CoA (with 3-(4-hydroxyphenyl)lactate, pH 7.0, 30°C, native crude enzyme) [Weitzel 2011]; 0.0073 mM for 4-coumaroyl-CoA (with 3-(3,4-dihydroxyphenyl)lactate, pH 7.0, 30°C, native crude enzyme) [Weitzel 2011]; 0.0094 mM for 4-coumaroyl-CoA (with 3-(4-hydroxyphenyl)lactate, pH 7.0, 30°C, crude recombinant His-tagged enzyme) [Weitzel 2011]; 0.0169 mM for 3-(4-hydroxyphenyl)lactate (with 4-coumaroyl-CoA, pH 7.0, 30°C, native crude enzyme) [Weitzel 2011]; 0.0189 mM for 3-(4-hydroxyphenyl)lactate (with 4-coumaroyl-CoA, pH 7.0, 30°C, crude recombinant His-tagged enzyme) [Weitzel 2011]; 0.074 mM for 3-(4-hydroxyphenyl)lactate (with caffeoyl-CoA, pH 7.0, 30°C, native crude enzyme) [Weitzel 2011]; 0.0853 mM for 3-(3,4-Dihydroxyphenyl)lactate (with 4-coumaroyl-CoA, pH 7.0, 30°C, crude recombinant His-tagged enzyme) [Weitzel 2011]; 0.1528 mM for 3-(3,4-Dihydroxyphenyl)lactate (with 4-coumaroyl-CoA, pH 7.0, 30°C, native crude enzyme) [Weitzel 2011]; 0.1565 mM for 3-(4-hydroxyphenyl)lactate (with caffeoyl-CoA, pH 7.0, 30°C, crude recombinant His-tagged enzyme) [Weitzel 2011]; 0.2126 mM for 3-(3,4-Dihydroxyphenyl)lactate (with caffeoyl-CoA, pH 7.0, 30°C, crude recombinant His-tagged enzyme) [Weitzel 2011]; 0.2336 mM for 3-(3,4-Dihydroxyphenyl)lactate (with caffeoyl-CoA, pH 7.0, 30°C, native crude enzyme) [Weitzel 2011]
Function in Melissa officinalis: evolution (MoRAS belongs to the BAHD superfamily of acyltransferases, it possesses the two conserved sequence motifs HxxxDG and DFGWG) [Weitzel 2011]; metabolism (the enzyme catalyzes a step in the rosmarinic acid biosynthesis, pathway overview) [Weitzel 2011]
Source tissue in Melissa officinalis: cell suspension culture (RAS activity decreases through the cell cultivation period, it is highest after 3-4 days and completely declined after 11 days, overview. The RAS expression level declines also durring cell cultivation and is almost undetectable after 6-9 days, and absent after 10 days) [Weitzel 2011]
pH optimum in Melissa officinalis: 7.3 (recombinant enzyme) [Weitzel 2011]
Temperature optimum in Melissa officinalis: 45 °C (recombinant enzyme) [Weitzel 2011]
Cloning in Melissa officinalis: RAS gene, intron-free and single-copy gene, DNA and amino acid sequence determination and analysis, heterologous expression of N-terminally His6-tagged RAS in Escherichia coli strain BL21(DE3)pLysS [Weitzel 2011]
Names used in Melissa officinalis: 4-coumaroyl-CoA:hydroxyphenyllactic acid hydroxycinnamoyltransferase [Weitzel 2011]; RAS [Weitzel 2011]; rosmarinic acid synthase [Weitzel 2011]

Protein in Lavandula angustifolia: AAT1 (Q0GA14) [Landmann 2011]
Natural substrates and products in Lavandula angustifolia: caffeoyl-CoA + 3-(3,4-dihydroxyphenyl)lactate -> CoA + rosmarinate [Landmann 2011]; recombinant LaAAT1 exhibits a broad substrate tolerance accepting (hydroxy)cinnamoyl-CoAs as acyl donors and not only tyramine, tryptamine, phenylethylamine, and anthranilic acid but also shikimic acid and 4-hydroxyphenyllactic acid as acceptors, showing substrate promiscuity [Landmann 2011]
Substrates and products in Lavandula angustifolia: 4-coumaroyl-CoA + 3-(4-hydroxyphenyl)lactate -> CoA + 2-O-(4-coumaroyl)-3-(4-hydroxyphenyl)lactate [Landmann 2011]; 4-coumaroyl-CoA + shikimate -> CoA + 5-O-(4-coumaroyl)shikimate [Landmann 2011]; caffeoyl-CoA + 3-(4-hydroxyphenyl)lactate -> CoA + 2-O-caffeoyl-3-(4-hydroxyphenyl)lactate [Landmann 2011]; cinnamoyl-CoA + 3-(4-hydroxyphenyl)lactate -> CoA + 2-O-cinnamoyl-3-(4-hydroxyphenyl)lactate [Landmann 2011]; feruloyl-CoA + 3-(4-hydroxyphenyl)lactate -> CoA + 2-O-feruloyl-3-(4-hydroxyphenyl)lactate [Landmann 2011]; substrate specificity of recombinant AAT1, overview. No or poor activity with anthranilic acid [Landmann 2011]
KM in Lavandula angustifolia: 0.014 mM for 4-coumaroyl-CoA (with 3-(4-hydroxyphenyl)lactate, pH 7.5, 30°C, recombinant AAT1) [Landmann 2011]; 0.021 mM for 3-(4-hydroxyphenyl)lactate (with 4-coumaroyl-CoA, pH 7.5, 30°C, recombinant AAT1) [Landmann 2011]; 0.022 mM for feruloyl-CoA (with 3-(4-hydroxyphenyl)lactate, pH 7.5, 30°C, recombinant AAT1) [Landmann 2011]; 0.025 mM for cinnamoyl-CoA (with 3-(4-hydroxyphenyl)lactate, pH 7.5, 30°C, recombinant AAT1) [Landmann 2011]; 0.049 mM for 3-(4-hydroxyphenyl)lactate (with caffeoyl-CoA, pH 7.5, 30°C, recombinant AAT1) [Landmann 2011]; 0.05 mM for caffeoyl-CoA (with 3-(4-hydroxyphenyl)lactate, pH 7.5, 30°C, recombinant AAT1) [Landmann 2011]; 0.083 mM for 4-coumaroyl-CoA (with shikimate, pH 7.5, 30°C, recombinant AAT1) [Landmann 2011]; 0.652 mM for 3-(4-hydroxyphenyl)lactate (with cinnamoyl-CoA, pH 7.5, 30°C, recombinant AAT1) [Landmann 2011]; 0.672 mM for 3-(4-hydroxyphenyl)lactate (with feruloyl-CoA, pH 7.5, 30°C, recombinant AAT1) [Landmann 2011]
Function in Lavandula angustifolia: evolution (rosmarinic acid synthase is a member of the plant BAHD family, it contains the BAHD family HXXXD motif (amino acids 180-184), with the catalytically active histidine and the DFGWG motif that is thought to be responsible for the steric position of the active site, but it additionally contains 25 additional amino acids in the section following the HXXXD motif, phylogenetic tree of BAHD acyltransferases, overview) [Landmann 2011]
Localisation in Lavandula angustifolia: cytosol [Landmann 2011]
Source tissue in Lavandula angustifolia: flower [Landmann 2011]
Subunits in Lavandula angustifolia: monomer (1 * 50600, about, LAAT1, sequence determination) [Landmann 2011]
Molecular weight in Lavandula angustifolia: 50600 Da (1 * 50600, about, LAAT1, sequence determination) [Landmann 2011]
pH optimum in Lavandula angustifolia: 7.5 (assay at) [Landmann 2011]
Temperature optimum in Lavandula angustifolia: 30 °C (assay at) [Landmann 2011]
Storage in Lavandula angustifolia: 4°C, purified recombinant GST-tagged AAT1, in 50 mM Tris-Cl, pH 8.0, and 10 mM reduced glutathione, 4 weeks, stable [Landmann 2011]
Cloning in Lavandula angustifolia: AAT1, DNA and amino acid sequence determination and analysis, sequence comparisons and phylogenetic tree of BAHD acyltransferases, expression of GST-tagged AAT1 in Escherichia coli strain Rosetta(DE3)pLysS [Landmann 2011]
Purification in Lavandula angustifolia: recombinant GST-tagged AAT1 from Escherichia coli by cell disruption through freeze-thaw cycles, and glutathione affinity chromatography [Landmann 2011]
Names used in Lavandula angustifolia: AAT1 [Landmann 2011]; AT1 [Landmann 2011]; rosmarinic acid synthase [Landmann 2011]

Protein in Coleus scutellarioides Benth: studied in [Petersen 1993]
Substrates and products in Coleus scutellarioides Benth: caffeoyl-CoA + 3-(3,4-dihydroxyphenyl)lactate -> CoA + rosmarinate (only R(+)-stereoisomer of 3-(3,4-dihydroxyphenyl)lactate is accepted) [Petersen 1993]; caffeoyl-CoA + 3-(4-hydroxyphenyl)lactate -> CoA + 2-O-caffeoyl-3-(4-hydroxyphenyl)lactate [Petersen 1993]

Protein in Lithospermum erythrorhizon: slightly induced by yeast extract or methyl jasmonate [Ogata 2004]
Substrates and products in Lithospermum erythrorhizon: 4-coumaroyl-CoA + 3-(3,4-dihydroxyphenyl)lactate -> CoA + 2-O-(4-coumaroyl)-3-(3,4-dihydroxyphenyl)lactate [Ogata 2004]

References:
[Petersen 1993] Petersen, M.; Häusler E.; Karwatzki, B.; Meinhard J. Proposed biosynthetic pathway for rosmarinic acid in cell cultures of Coleus blumei benth (1993), Planta, 189, 10-14.
[Petersen 1988] Petersen, M.; Alfermann, A.W. Two new enzymes of rosmarinic acid biosynthesis from cell cultures of Coleus blumei: Hydroxyphenylpyruvate reductase and rosmarinic acid synthase (1988), Z. Naturforsch. C, 43c, 501-504.
[Petersen 1991] Petersen, M.S. Characterization of rosmarinic acid synthase from cell cultures of Coleus blumei (1991), Phytochemistry, 30, 2877-2881.
[Ogata 2004] Ogata, A.; Tsuruga, A.; Matsuno, M.; Mizukami, H. Elicitor-induced rosmarinic acid biosynthesis in Lithospermum erythrorhizon cell suspension cultures: Activities of rosmarinic acid synthase and the final two cytochrome P450-catalyzed hydroxylations (2004), Plant Biotechnol., 21, 393-396.
[Berger 2006] Berger, A.; Meinhard, J.; Petersen, M. Rosmarinic acid synthase is a new member of the superfamily of BAHD acyltransferases (2006), Planta, 224, 1503-1510.
[Weitzel 2011] Weitzel, C.; Petersen, M. Cloning and characterisation of rosmarinic acid synthase from Melissa officinalis L. (2011), Phytochemistry, 72, 572-578.
[Sander 2011] Sander, M.; Petersen, M. Distinct substrate specificities and unusual substrate flexibilities of two hydroxycinnamoyltransferases, rosmarinic acid synthase and hydroxycinnamoyl-CoA:shikimate hydroxycinnamoyl-transferase, from Coleus blumei Benth. (2011), Planta, 233, 1157-1171.
[Landmann 2011] Landmann, C.; Huecherig, S.; Fink, B.; Hoffmann, T.; Dittlein, D.; Coiner, H.A.; Schwab, W. Substrate promiscuity of a rosmarinic acid synthase from lavender (Lavandula angustifolia L.) (2011), Planta, 234, 305-320.
[Zhuang 2016] Zhuang, Y.; Jiang, J.; Bi, H.; Yin, H.; Liu, S.; Liu, T. Synthesis of rosmarinic acid analogues in Escherichia coli (2016), Biotechnol. Lett., 38, 619-627 .
[Jiang 2016] Jiang, J.; Bi, H.; Zhuang, Y.; Liu, S.; Liu, T.; Ma, Y. Engineered synthesis of rosmarinic acid in Escherichia coli resulting production of a new intermediate, caffeoyl-phenyllactate (2016), Biotechnol. Lett., 38, 81-88 .